A drug

Properties
Formula: C6418H9906N1710O2022S44
Exact mass: 144693.2598
Mol weight: 144782.51
Type: Peptide Monoclonal antibody
Sequence: (Heavy chain) EVQLLESGGG LVQPGGSLRL SCAASGFTFS NYAMSWVRQA PGKGLEWVSS ISGSGDYTYY TDSVKGRFTI SRDNSKNTLY LQMNSLRAED TAVYYCARSP WGYYLDSWGQ GTLVTVSSAS TKGPSVFPLA PSSKSTSGGT AALGCLVKDY FPEPVTVSWN SGALTSGVHT FPAVLQSSGL YSLSSVVTVP SSSLGTQTYI CNVNHKPSNT KVDKRVEPKS CDKTHTCPPC PAPELLGGPS VFLFPPKPKD TLMISRTPEV TCVVVDVSHE DPEVKFNWYV DGVEVHNAKT KPREEQYNST YRVVSVLTVL HQDWLNGKEY KCKVSNKALP APIEKTISKA KGQPREPQVY TLPPSREEMT KNQVSLTCLV KGFYPSDIAV EWESNGQPEN NYKTTPPVLD SDGSFFLYSK LTVDKSRWQQ GNVFSCSVMH EALHNHYTQK SLSLSPGK (Light chain) DIQMTQSPPS LSASAGDRVT ITCRASQGIS SRLAWYQQKP EKAPKSLIYA ASSLQSGVPS RFSGSGSGTD FTLTISSLQP EDFATYYCQQ YNSYPYTFGQ GTKLEIKRTV AAPSVFIFPP SDEQLKSGTA SVVCLLNNFY PREAKVQWKV DNALQSGNSQ ESVTEQDSKD STYSLSSTLT LSKADYEKHK VYACEVTHQG LSSPVTKSFN RGEC (Disulfide bridge: H22-H96, H145-H201, H221-L214, H227-H'227, H230-H'230, H262-H322, H368-H426, H'22-H'96, H'145-H'201, H'221-L'214, H'262-H'322, H'368-H'426, L23-L88, L134-L194, L'23-L'88, L'134-L'194)

Efficacy
Antineoplastic, Anti-thromboplastin antibody

Targets
F3 (CD142, TF)

Pathways of the targets
Complement and coagulation cascades (hsa04610)

Name of this drug: Tisotumab (USAN)
KEGG drug D11813

Classification
Target-based classification of drugs > Peptidases and inhibitors > Serine peptidases > Chymotrypsin family > F3 (CD142, TF)

Cross-references
CAS: 1418628-81-5
PubChem: 405226678
